1,2-Naphthalenediol (cpd01932) in ModelSEED biochemistry

formula C10H8O2, charge 0, mass 160.0; SMILES Oc1ccc2ccccc2c1O; InChIKey NXPPAOGUKPJVDI-UHFFFAOYSA-N

Synonyms: 1,2-Dihydroxynaphthalene; 1,2-dihydroxynaphthalene; 1,2-naphthohydroquinone; Naphthalene-1,2-diol; beta-Naphthohydroquinone; beta-naphthohydroquinone; naphthalene-1,2-diol

KEGG C03012; MetaCyc NAPHTHALENE-12-DIOL; ChEBI 17435

Formed in:
- NAD + cis-1,2-Dihydronaphthalene-1,2-diol => NADH + H+ + 1,2-Naphthalenediol (rxn02877, EC 1.3.1.29)
- NADH + O2 + 2 H+ + 1-Hydroxy-2-naphthoate => H2O + NAD + CO2 + 1,2-Naphthalenediol (rxn03906, EC 1.14.13.1, 1.14.13.135)
- NADP + 1,2-Dihydronaphthalene-1,2-diol => NADPH + H+ + 1,2-Naphthalenediol (rxn04822, EC 1.3.1.20)
- 2 H+ + 1,2-Naphthoquinone => 1,2-Naphthalenediol (rxn04824)
- NADPH + O2 + H+ + 2-Naphthol => H2O + NADP + 1,2-Naphthalenediol (rxn04827)
- O2 + 2 H+ + Naphthalene-1-sulfonate => Sulfite + 1,2-Naphthalenediol (rxn07512, EC 1.14.99.-)
- O2 + 2 H+ + Naphthalene-2-sulfonate => Sulfite + 1,2-Naphthalenediol (rxn07513, EC 1.14.99.-)
- NADP + cis-1,2-Dihydronaphthalene-1,2-diol => NADPH + H+ + 1,2-Naphthalenediol (rxn15647, EC 1.3.1.20)
- NADP + trans-1,2-Dihydronaphthalene-1,2-diol => NADPH + H+ + 1,2-Naphthalenediol (rxn15648, EC 1.3.1.20)
- NADPH + O2 + 2 H+ + 1-Hydroxy-2-naphthoate => H2O + NADP + CO2 + 1,2-Naphthalenediol (rxn16659, EC 1.14.13.135)
- O2 + 2 H+ + 1-Hydroxy-2-naphthoate + NADH-P-OR-NOP <=> H2O + CO2 + 1,2-Naphthalenediol + NAD-P-OR-NOP (rxn23162, EC 1.14.13.135)
- NADP + (1R,2R)-1,2-dihydronaphthalene-1,2-diol => NADPH + H+ + 1,2-Naphthalenediol (rxn55817)
- O2 + H+ + 1-Naphthol + NADH-P-OR-NOP <=> H2O + 1,2-Naphthalenediol + NAD-P-OR-NOP (rxn59107)
Consumed in:
- O2 + 1,2-Naphthalenediol => H+ + 2-Hydroxychromene-2-carboxylate (rxn02878, EC 1.13.11.-, 1.13.11.56)